MNXR202602: reaction in the MetaNetX namespace

Reaction: N-acetyl-1-seleno-beta-D-glucosamine (MNXM1379607) + H(+) (MNXM1) + hercynine (MNXM2541) + O2 (MNXM735438) = hercynyl-SeGlcNAc selenoxide (MNXM1379608) + H2O (WATER)
Mass and charge balanced.
Compounds:
- N-acetyl-1-seleno-beta-D-glucosamine (MNXM1379607; chebi:195547), C8H14NO5Se, charge -1, SMILES CC(=O)N[C@@H]1[C@@H](O)[C@H](O)[C@@H](CO)O[C@H]1[Se-]
- H(+) (MNXM1; mnx:PROTON), H, charge 1, SMILES [H+]
- hercynine (MNXM2541; chebi:15781), C9H15N3O2, charge 0, SMILES C[N+](C)(C)[C@@H](CC1=CNC=N1)C(=O)[O-]
- O2 (MNXM735438; chebi:15379), O2, charge 0, SMILES O=O
- hercynyl-SeGlcNAc selenoxide (MNXM1379608; chebi:195548), C17H28N4O8Se, charge 0, SMILES CC(=O)N[C@@H]1[C@@H](O)[C@H](O)[C@@H](CO)O[C@H]1[Se](=O)C1=NC(C[C@@H](C(=O)[O-])[N+](C)(C)C)=CN1
- H2O (WATER; mnx:WATER), H2O, charge 0, SMILES [H]O[H]

The same reaction in each source database:
- Rhea 77163: N-acetyl-1-seleno-beta-D-glucosamine + hercynine + O2 + H(+) = hercynyl-SeGlcNAc selenoxide + H2O
